ASS1 (Homo sapiens): relations recorded in KEGG
These relations were computed from reaction records, so a cited paper may support only one of the underlying steps.

ASS1 catalyses a step that follows the step catalysed by AACS; AARS2; ADPRM; AK3; CARS2; DARS1; ENTPD3; FARSA; FHIT; GARS1; HARS2; IARS1; IARS2; KARS1; LARS2; MARS1; NARS1; NUDT12; NUDT2; NUDT5; NUDT9; PARS2; PDE10A; PDE11A; PDE1A.
ASS1 catalyses a step that follows the step catalysed by PDE1B; PDE1C; PDE2A; PDE3A; PDE3B; PDE4A; PDE4B; PDE4C; PDE4D; PDE5A; PDE6A; PDE6B; PDE6C; PDE6D; PDE6G; PDE6H; PDE7A; PDE7B; PDE8A; PDE8B; PDE9A; RARS1; RARS2; SARS1; SARS2.
ASS1 catalyses a step that follows the step catalysed by TARS2; VARS1; WARS2; YARS2.
ASS1 catalyses a step that precedes the step catalysed by DARS1.